Target: CCDC66
Organism: Homo sapiens
Identifier: A2RUB6
Protein name: Coiled-coil domain-containing protein 66

Regulation collected from pathway and interaction resources:
- FOXP3 (Forkhead box protein P3) regulates transcription of CCDC66 [HTRIdb; PMID 20554955]

Intercellular roles and location: intracellular